# CFHR2
Organism: Homo sapiens
Identifier: P36980
Protein name: Complement factor H-related protein 2

Regulation collected from pathway and interaction resources:
1. Binding partners, no direction known: CFHR1 [HINT, IntAct; PMID 23728178, 31273197, 33961781]; CFHR2 [HINT, IntAct; PMID 23487775, 24260121, 23728178]

Intercellular roles and location: ecm, extracellular, intracellular, secreted